CDK12: innate immunity interactions
Curated in InnateDB. Organism: Homo sapiens.

CCNK interacts with CDK12 (physical association). anti tag coimmunoprecipitation, epithelial cell, embryonic kidney cell line, PMID 22988298; anti bait coimmunoprecipitation, epithelial cell, embryonic kidney cell line, PMID 22012619